Possible Homo sapiens genes, matched automatically to the figure's text: KEAP1, MIR708, PRDX1, CAT

Caption: Signaling pathways involved in Nrf2 inhibitors and simulators in granulosa cell
Paper: Overview of Nrf2 as a target in ovary and ovarian dysfunctions focusing on its antioxidant properties. Taha Ghantabpour, et al. J Ovarian Res. 2025;18(NA). PMC11929342, F5
Pathway figure: Nrf2 as a target in ovary and ovarian dysfunctions focusing on its antioxidant properties
